Curated chemical-gene interactions, Comparative Toxicogenomics Database (part 6 of 21)
Organism: Rattus norvegicus

- Calcium Carbonate promotes the reaction [Cholecalciferol inhibits the reaction [[the compound results in increased abundance of Cadmium] which results in decreased expression of CYP27B1 protein]] (PMID 37244046)
- Cholecalciferol inhibits the reaction [[the compound results in increased abundance of Cadmium] which results in decreased expression of CYP27B1 mRNA] (PMID 37244046)
- Cholecalciferol inhibits the reaction [[the compound results in increased abundance of Cadmium] which results in decreased expression of CYP27B1 protein] (PMID 37244046)
- [the compound results in increased abundance of Cadmium] which results in increased expression of CYP2B15 mRNA (PMID 39012411)
- [the compound results in increased abundance of Cadmium] which results in increased expression of CYP2B21 mRNA (PMID 39012411)
- [the compound results in increased abundance of Cadmium] which results in increased expression of CYP2B3 mRNA (PMID 39012411)
- [the compound results in increased abundance of Cadmium] which results in increased expression of CYP2C11 mRNA (PMID 39012411)
- [the compound results in increased abundance of Cadmium] which results in increased expression of CYP2C13 mRNA (PMID 39012411)
- [the compound results in increased abundance of Cadmium] which results in increased expression of CYP2C7 mRNA (PMID 39012411)
- [the compound results in increased abundance of Cadmium] which results in increased expression of CYP2E1 mRNA (PMID 39012411)
- [the compound results in increased abundance of Cadmium] which results in decreased expression of CYP2U1 mRNA (PMID 39012411)
- [the compound results in increased abundance of Cadmium] which results in increased expression of CYP3A18 mRNA (PMID 39012411)
- [the compound results in increased abundance of Cadmium] which results in increased expression of CYP3A2 mRNA (PMID 39012411)
- [the compound results in increased abundance of Cadmium] which results in increased expression of CYP3A62 mRNA (PMID 39012411)
- [the compound results in increased abundance of Cadmium] which results in increased expression of CYP4A3 mRNA (PMID 39012411)
- [the compound results in increased abundance of Cadmium] which results in decreased expression of CYR61 mRNA (PMID 39012411)
- [the compound results in increased abundance of Cadmium] which results in increased expression of DAB1 mRNA (PMID 39012411)
- [the compound results in increased abundance of Cadmium] which results in decreased expression of DBN1 mRNA (PMID 39012411)
- [the compound co-treated with diallyl disulfide] results in increased expression of DBR1 mRNA (PMID 31077537)
- [the compound results in increased abundance of Cadmium] which results in increased expression of DCHS1 mRNA (PMID 39012411)
- [the compound results in increased abundance of Cadmium] which results in decreased expression of DCLRE1A mRNA (PMID 39012411)
- [the compound results in increased abundance of Cadmium] which results in decreased expression of DCLRE1B mRNA (PMID 39012411)
- [the compound results in increased abundance of Cadmium] which results in decreased expression of DCUN1D2 mRNA (PMID 39012411)
- [the compound results in increased abundance of Cadmium] which results in decreased expression of DCUN1D4 mRNA (PMID 39012411)
- [the compound results in increased abundance of Cadmium] which results in increased expression of DDC mRNA (PMID 39012411)
- 1,2-bis(2-aminophenoxy)ethane N,N,N',N'-tetraacetic acid acetoxymethyl ester inhibits the reaction [the compound results in increased expression of DDIT3 protein] (PMID 31348969)
- 2-(4-morpholinyl)-8-phenyl-4H-1-benzopyran-4-one inhibits the reaction [Resveratrol inhibits the reaction [the compound results in increased expression of DDIT3 protein]] (PMID 31433112)
- 4-phenylbutyric acid inhibits the reaction [[the compound results in increased abundance of Cadmium] which results in increased expression of DDIT3 mRNA] (PMID 38001299)
- 4-phenylbutyric acid inhibits the reaction [[the compound results in increased abundance of Cadmium] which results in increased expression of DDIT3 protein] (PMID 38001299)
- 6-chloro-2,3,4,9-tetrahydro-1H-carbazole-1-carboxamide inhibits the reaction [Resveratrol inhibits the reaction [the compound results in increased expression of DDIT3 protein]] (PMID 31433112)
- alpha-Tocopherol inhibits the reaction [the compound results in increased expression of DDIT3 mRNA] (PMID 20459685)
- the compound promotes the reaction [DDIT3 protein binds to TCF4 protein] (PMID 20459685)
- [the compound results in increased abundance of Cadmium] which results in increased expression of DDIT3 mRNA (PMID 38001299)
- [the compound results in increased abundance of Cadmium] which results in increased expression of DDIT3 protein (PMID 38001299)
- dorsomorphin inhibits the reaction [Resveratrol inhibits the reaction [the compound results in increased expression of DDIT3 protein]] (PMID 31433112)
- isoquercitrin inhibits the reaction [[the compound results in increased abundance of Cadmium] which results in increased expression of DDIT3 mRNA] (PMID 38001299)
- isoquercitrin inhibits the reaction [[the compound results in increased abundance of Cadmium] which results in increased expression of DDIT3 protein] (PMID 38001299)
- pyrazolanthrone inhibits the reaction [the compound results in increased expression of DDIT3 protein] (PMID 31348969)
- Quercetin inhibits the reaction [the compound results in increased expression of DDIT3 mRNA] (PMID 38071864)
- Resveratrol inhibits the reaction [the compound results in increased expression of DDIT3 protein] (PMID 31433112)
- Rutin inhibits the reaction [the compound results in increased expression of DDIT3 mRNA] (PMID 30973085)
- Rutin inhibits the reaction [the compound results in increased expression of DDIT3 protein] (PMID 30973085)
- [the compound results in increased abundance of Cadmium] which results in decreased expression of DDX20 mRNA (PMID 39012411)
- [the compound results in increased abundance of Cadmium] which results in increased expression of DEGS2 mRNA (PMID 39012411)
- [the compound results in increased abundance of Cadmium] which results in decreased expression of DENND6A mRNA (PMID 39012411)
- [the compound results in increased abundance of Cadmium] which results in decreased expression of DERL3 mRNA (PMID 39012411)
- [the compound results in increased abundance of Cadmium] which results in increased expression of DES mRNA (PMID 39012411)
- [the compound results in increased abundance of Cadmium] which results in decreased expression of DET1 mRNA (PMID 39012411)
- [the compound results in increased abundance of Cadmium] which affects the expression of DGCR8 mRNA (PMID 39119833)
- [the compound results in increased abundance of Cadmium] which results in decreased expression of DGKE mRNA (PMID 39012411)
- [the compound results in increased abundance of Cadmium] which results in increased expression of DHFR mRNA (PMID 39012411)
- [the compound results in increased abundance of Cadmium] which results in increased expression of DHH mRNA (PMID 39012411)
- [the compound results in increased abundance of Cadmium] which affects the expression of DICER1 mRNA (PMID 39119833)
- [the compound results in increased abundance of Cadmium] which results in increased expression of DIO1 mRNA (PMID 39012411)
- [the compound results in increased abundance of Cadmium] which results in increased expression of DIRC2 mRNA (PMID 39012411)
- [the compound results in increased abundance of Cadmium] which results in decreased expression of DIXDC1 mRNA (PMID 39012411)
- Quercetin inhibits the reaction [the compound results in decreased expression of DLG4 protein] (PMID 37460789)
- [the compound results in increased abundance of Cadmium] which results in increased expression of DLK1 mRNA (PMID 39012411)
- [the compound results in increased abundance of Cadmium] which results in increased expression of DMRT2 mRNA (PMID 39012411)
- [the compound results in increased abundance of Cadmium] which results in increased expression of DNAH1 mRNA (PMID 39012411)
- [the compound results in increased abundance of Cadmium] which results in increased expression of DNAJA1 mRNA (PMID 39012411)
- [the compound results in increased abundance of Cadmium] which results in increased expression of DNAJA4 mRNA (PMID 39012411)
- [the compound results in increased abundance of Cadmium] which results in increased expression of DNAJB1 mRNA (PMID 39012411)
- [the compound results in increased abundance of Cadmium] which results in decreased expression of DNAJC28 mRNA (PMID 39012411)
- [the compound results in increased abundance of Cadmium] which results in decreased expression of DNAJC5G mRNA (PMID 39012411)
- [the compound results in increased abundance of Cadmium] which results in increased expression of DNASE1 mRNA (PMID 39012411)
- [the compound results in increased abundance of Cadmium] which affects the expression of DNMT1 mRNA (PMID 39119833)
- [the compound results in increased abundance of Cadmium] which affects the expression of DNMT3A mRNA (PMID 39119833)
- [the compound results in increased abundance of Cadmium] which results in increased expression of DNMT3B mRNA (PMID 39012411)
- [the compound results in increased abundance of Cadmium] which results in decreased expression of DOK1 mRNA (PMID 39012411)
- [the compound results in increased abundance of Cadmium] which results in decreased expression of DPYSL3 mRNA (PMID 39012411)
- [the compound results in increased abundance of Cadmium] which results in increased expression of DRC1 mRNA (PMID 39012411)
- [the compound results in increased abundance of Cadmium] which results in decreased expression of DSE mRNA (PMID 39012411)
- [the compound results in increased abundance of Cadmium] which results in decreased expression of DSTYK mRNA (PMID 39012411)
- [the compound co-treated with diallyl disulfide] results in decreased expression of DUS2 mRNA (PMID 31077537)
- [the compound results in increased abundance of Cadmium] which results in decreased expression of DUSP1 mRNA (PMID 39012411)
- [the compound results in increased abundance of Cadmium] which results in decreased expression of DUSP12 mRNA (PMID 39012411)
- [the compound results in increased abundance of Cadmium] which results in increased expression of DUSP13 mRNA (PMID 39012411)
- [the compound results in increased abundance of Cadmium] which results in decreased expression of DYRK3 mRNA (PMID 39012411)
- [the compound results in increased abundance of Cadmium] which results in increased expression of EAF1 mRNA (PMID 39012411)
- [the compound results in increased abundance of Cadmium] which results in increased expression of EBF2 mRNA (PMID 39012411)
- [the compound results in increased abundance of Cadmium] which results in increased expression of EDA protein (PMID 38712533)
- [the compound results in increased abundance of Cadmium] which results in decreased expression of EFNA4 mRNA (PMID 39012411)
- KN 93 inhibits the reaction [the compound results in increased phosphorylation of EGFR protein] (PMID 19233221)
- RTKI cpd inhibits the reaction [the compound results in increased phosphorylation of EGFR protein] (PMID 19233221)
- Acetylcysteine inhibits the reaction [the compound results in increased expression of EGR1 mRNA] (PMID 19010381)
- Buthionine Sulfoximine promotes the reaction [the compound results in increased expression of EGR1 mRNA] (PMID 19010381)
- [the compound results in increased abundance of Cadmium] which results in increased expression of EGR2 mRNA (PMID 39012411)
- [the compound results in increased abundance of Cadmium] which results in decreased expression of EHD4 mRNA (PMID 39012411)
- 4-phenylbutyric acid inhibits the reaction [[the compound results in increased abundance of Cadmium] which results in increased expression of EIF2A mRNA] (PMID 38001299)
- 4-phenylbutyric acid inhibits the reaction [[the compound results in increased abundance of Cadmium] which results in increased expression of EIF2A protein] (PMID 38001299)
- [the compound results in increased abundance of Cadmium] which results in increased expression of EIF2A mRNA (PMID 38001299)
- [the compound results in increased abundance of Cadmium] which results in increased expression of EIF2A protein (PMID 38001299)
- isoquercitrin inhibits the reaction [[the compound results in increased abundance of Cadmium] which results in increased expression of EIF2A mRNA] (PMID 38001299)
- isoquercitrin inhibits the reaction [[the compound results in increased abundance of Cadmium] which results in increased expression of EIF2A protein] (PMID 38001299)
- Quercetin inhibits the reaction [the compound results in increased expression of EIF2A mRNA] (PMID 38071864)
- 4-phenylbutyric acid inhibits the reaction [[the compound results in increased abundance of Cadmium] which results in increased expression of EIF2AK3 mRNA] (PMID 38001299)
- 4-phenylbutyric acid inhibits the reaction [[the compound results in increased abundance of Cadmium] which results in increased expression of EIF2AK3 protein] (PMID 38001299)
- Bacitracin promotes the reaction [[the compound results in increased abundance of Cadmium] which results in increased expression of EIF2AK3 protein] (PMID 30696534)
- [the compound results in increased abundance of Cadmium] which results in increased expression of EIF2AK3 mRNA (PMID 30696534, 38001299)
- [the compound results in increased abundance of Cadmium] which results in increased expression of EIF2AK3 protein (PMID 30696534, 38001299)
- isoquercitrin inhibits the reaction [[the compound results in increased abundance of Cadmium] which results in increased expression of EIF2AK3 mRNA] (PMID 38001299)
- isoquercitrin inhibits the reaction [[the compound results in increased abundance of Cadmium] which results in increased expression of EIF2AK3 protein] (PMID 38001299)
- Quercetin inhibits the reaction [the compound results in increased expression of EIF2AK3 mRNA] (PMID 38071864)
- ursodoxicoltaurine affects the reaction [[the compound results in increased abundance of Cadmium] which results in increased expression of EIF2AK3 protein] (PMID 30696534)
- ursodoxicoltaurine inhibits the reaction [[the compound results in increased abundance of Cadmium] which results in increased expression of EIF2AK3 mRNA] (PMID 30696534)
- Rutin inhibits the reaction [the compound results in increased phosphorylation of EIF2S1 protein] (PMID 30973085)
- [the compound results in increased abundance of Cadmium] which results in decreased expression of EIF4E3 mRNA (PMID 39012411)
- 1,2-bis(2-aminophenoxy)ethane N,N,N',N'-tetraacetic acid acetoxymethyl ester inhibits the reaction [the compound results in increased phosphorylation of EIF4EBP1 protein] (PMID 21544200)
- Acetylcysteine inhibits the reaction [the compound results in increased phosphorylation of EIF4EBP1 protein] (PMID 21195169)
- AICA ribonucleotide inhibits the reaction [the compound results in increased phosphorylation of EIF4EBP1 protein] (PMID 21195169)
- celastrol inhibits the reaction [the compound results in increased phosphorylation of EIF4EBP1 protein] (PMID 24111524)
- Egtazic Acid inhibits the reaction [the compound results in increased phosphorylation of EIF4EBP1 protein] (PMID 21544200)
- KN 93 inhibits the reaction [the compound results in increased phosphorylation of EIF4EBP1 protein] (PMID 21933187)
- Trifluoperazine inhibits the reaction [the compound results in increased phosphorylation of EIF4EBP1 protein] (PMID 21544200)
- [the compound results in increased abundance of Cadmium] which results in increased expression of ELAVL4 mRNA (PMID 39012411)
- [the compound results in increased abundance of Cadmium] which results in decreased expression of ENDOD1 mRNA (PMID 39012411)
- [the compound results in increased abundance of Cadmium] which results in increased expression of ENGASE mRNA (PMID 39012411)
- [the compound results in increased abundance of Cadmium] which results in increased expression of ENY2 mRNA (PMID 39012411)
- [the compound results in increased abundance of Cadmium] which results in increased expression of EPB41L3 mRNA (PMID 39012411)
- [the compound results in increased abundance of Cadmium] which results in decreased expression of EPHB6 mRNA (PMID 39012411)
- [the compound results in increased abundance of Cadmium] which results in increased expression of ERF mRNA (PMID 39012411)
- 4-phenylbutyric acid inhibits the reaction [[the compound results in increased abundance of Cadmium] which results in increased expression of ERN1 mRNA] (PMID 38001299)
- 4-phenylbutyric acid inhibits the reaction [[the compound results in increased abundance of Cadmium] which results in increased expression of ERN1 protein] (PMID 38001299)
- [the compound results in increased abundance of Cadmium] which results in increased expression of ERN1 mRNA (PMID 38001299)
- [the compound results in increased abundance of Cadmium] which results in increased expression of ERN1 protein (PMID 38001299)
- isoquercitrin inhibits the reaction [[the compound results in increased abundance of Cadmium] which results in increased expression of ERN1 mRNA] (PMID 38001299)
- isoquercitrin inhibits the reaction [[the compound results in increased abundance of Cadmium] which results in increased expression of ERN1 protein] (PMID 38001299)
- [the compound results in increased abundance of Cadmium] which results in increased expression of ERN2 protein (PMID 38712533)
- [the compound results in increased abundance of Cadmium] which results in decreased expression of ESAM mRNA (PMID 39012411)
- the compound promotes the reaction [Estradiol results in increased expression of ESR1 mRNA] (PMID 24236210)
- Estradiol promotes the reaction [the compound results in increased expression of ESR1 mRNA] (PMID 24236210)
- [the compound results in increased abundance of Cadmium] which results in decreased expression of ETV5 mRNA (PMID 39012411)
- [the compound co-treated with diallyl disulfide] results in increased expression of EXO1 mRNA (PMID 31077537)
- [the compound results in increased abundance of Cadmium] which results in decreased expression of EZH2 mRNA (PMID 39012411)
- the compound results in decreased expression of and affects the localization of F11R protein (PMID 36928142)
- doramapimod inhibits the reaction [the compound results in decreased expression of F11R protein] (PMID 36928142)
- [the compound results in increased abundance of Cadmium] which results in increased expression of FABP1 mRNA (PMID 39012411)
- [the compound results in increased abundance of Cadmium] which results in decreased expression of FAM111A mRNA (PMID 39012411)
- [the compound results in increased abundance of Cadmium] which results in decreased expression of FAM117B mRNA (PMID 39012411)
- [the compound results in increased abundance of Cadmium] which results in decreased expression of FAM13B mRNA (PMID 39012411)
- [the compound results in increased abundance of Cadmium] which results in increased expression of FAM151A mRNA (PMID 39012411)
- [the compound results in increased abundance of Cadmium] which results in increased expression of FAM168A mRNA (PMID 39012411)
- [the compound results in increased abundance of Cadmium] which results in decreased expression of FAM216A mRNA (PMID 39012411)
- [the compound results in increased abundance of Cadmium] which results in increased expression of FAM49B mRNA (PMID 39012411)
- [the compound results in increased abundance of Cadmium] which results in decreased expression of FAM65A mRNA (PMID 39012411)
- [the compound results in increased abundance of Cadmium] which results in decreased expression of FANCL mRNA (PMID 39012411)
- [the compound results in increased abundance of Cadmium] which results in decreased expression of FAR1 mRNA (PMID 39012411)
- [the compound results in increased abundance of Cadmium] which results in increased expression of FAS protein (PMID 38712533)
- Telmisartan inhibits the reaction [the compound results in increased expression of FASLG protein] (PMID 21819444)
- [the compound results in increased abundance of Cadmium] which results in decreased expression of FAXC mRNA (PMID 39012411)
- [the compound results in increased abundance of Cadmium] which results in decreased expression of FBXO27 mRNA (PMID 39012411)
- [the compound results in increased abundance of Cadmium] which results in increased expression of FBXO39 mRNA (PMID 39012411)
- [the compound results in increased abundance of Cadmium] which results in increased expression of FCGRT mRNA (PMID 39012411)
- [the compound results in increased abundance of Cadmium] which results in decreased expression of FEM1B mRNA (PMID 39012411)
- [the compound results in increased abundance of Cadmium] which results in increased expression of FERMT3 mRNA (PMID 39012411)
- [the compound results in increased abundance of Cadmium] which results in decreased expression of FFAR1 mRNA (PMID 39012411)
- [the compound results in increased abundance of Cadmium] which results in increased expression of FGF21 mRNA (PMID 39012411)
- [the compound results in increased abundance of Cadmium] which results in decreased expression of FHL1 mRNA (PMID 39012411)
- [the compound results in increased abundance of Cadmium] which results in decreased expression of FHL5 mRNA (PMID 39012411)
- [the compound results in increased abundance of Cadmium] which results in decreased expression of FKBP14 mRNA (PMID 39012411)
- [the compound results in increased abundance of Cadmium] which results in decreased expression of FKBP7 mRNA (PMID 39012411)
- Qing Ye Dan inhibits the reaction [the compound results in increased expression of FN1 protein] (PMID 28992620)
- 2-(2-amino-3-methoxyphenyl)-4H-1-benzopyran-4-one inhibits the reaction [the compound results in increased expression of FOS mRNA] (PMID 10637132, 9417049, 9650640)
- the compound promotes the reaction [Cycloheximide results in increased expression of FOS mRNA] (PMID 9650640)
- Cycloheximide promotes the reaction [the compound results in increased expression of FOS mRNA] (PMID 9417049, 9650640)
- Genistein inhibits the reaction [the compound results in increased expression of FOS mRNA] (PMID 9417049)
- Sodium Selenite inhibits the reaction [the compound results in increased expression of FOS mRNA] (PMID 11769627)
- Staurosporine inhibits the reaction [the compound results in increased expression of FOS mRNA] (PMID 9417049)
- Acetylcysteine inhibits the reaction [the compound results in increased expression of FOSL1 mRNA] (PMID 19010381)
- Buthionine Sulfoximine promotes the reaction [the compound results in increased expression of FOSL1 mRNA] (PMID 19010381)
- [the compound co-treated with diallyl disulfide] results in decreased expression of FOSL1 mRNA (PMID 31077537)
- [the compound results in increased abundance of Cadmium] which results in increased expression of FOSL1 mRNA (PMID 39012411)
- acetovanillone inhibits the reaction [the compound results in increased expression of FOXO3 mRNA] (PMID 37002251)
- acetovanillone promotes the reaction [Carvedilol inhibits the reaction [the compound results in increased expression of FOXO3 mRNA]] (PMID 37002251)
- agomelatine inhibits the reaction [[the compound results in increased abundance of Cadmium] which results in decreased expression of FOXO3 mRNA] (PMID 37819390)
- [the compound results in increased abundance of Cadmium] which results in decreased expression of FOXO3 mRNA (PMID 37819390)
- Carvedilol inhibits the reaction [the compound results in increased expression of FOXO3 mRNA] (PMID 37002251)
- Carvedilol promotes the reaction [acetovanillone inhibits the reaction [the compound results in increased expression of FOXO3 mRNA]] (PMID 37002251)
- [the compound results in increased abundance of Cadmium] which results in increased expression of FOXRED2 mRNA (PMID 39012411)
- [the compound results in increased abundance of Cadmium] which results in increased expression of FREM2 mRNA (PMID 39012411)
- [the compound results in increased abundance of Cadmium] which results in decreased expression of FSHB protein (PMID 29527696)
- [the compound results in increased abundance of Cadmium] which results in increased expression of FSHB protein (PMID 32781062)
- kolaviron inhibits the reaction [the compound results in decreased expression of FSHB protein] (PMID 22356231)
- Quercetin inhibits the reaction [the compound results in decreased expression of FSHB protein] (PMID 22356231)
- Resveratrol inhibits the reaction [the compound results in decreased expression of FSHB protein] (PMID 24492640)
- royal jelly inhibits the reaction [[the compound results in increased abundance of Cadmium] which results in decreased expression of FSHB protein] (PMID 29527696)
- Selenium inhibits the reaction [the compound results in decreased expression of FSHB protein] (PMID 20957662)
- Thioctic Acid inhibits the reaction [the compound results in decreased expression of FSHB protein] (PMID 20957662)
- wogonin inhibits the reaction [[the compound results in increased abundance of Cadmium] which results in increased expression of FSHB protein] (PMID 32781062)
- [the compound results in increased abundance of Cadmium] which results in decreased expression of FSHR mRNA (PMID 26935153, 29527696)
- Grape Seed Extract inhibits the reaction [[the compound results in increased abundance of Cadmium] which results in decreased expression of FSHR mRNA] (PMID 26935153)
- royal jelly inhibits the reaction [[the compound results in increased abundance of Cadmium] which results in decreased expression of FSHR mRNA] (PMID 29527696)
- [the compound results in increased abundance of Cadmium] which results in increased expression of FTCD mRNA (PMID 39012411)
- [the compound results in increased abundance of Cadmium] which results in decreased expression of FTH1 mRNA (PMID 34558789)
- MIR34A mRNA affects the reaction [[the compound results in increased abundance of Cadmium] which results in decreased expression of FTH1 mRNA] (PMID 34558789)
- 2-(2-amino-3-methoxyphenyl)-4H-1-benzopyran-4-one inhibits the reaction [the compound results in increased expression of G6PD mRNA] (PMID 12717738)
- 6-hydroxy-2,5,7,8-tetramethylchroman-2-carboxylic acid inhibits the reaction [the compound results in increased expression of G6PD mRNA] (PMID 12717738)
- Acetylcysteine inhibits the reaction [the compound results in increased expression of G6PD mRNA] (PMID 12717738)
- allyl sulfide inhibits the reaction [the compound results in decreased activity of G6PD protein] (PMID 18972399)
- [the compound results in increased abundance of Cadmium] which results in decreased activity of G6PD protein (PMID 26089033)
- Grape Seed Proanthocyanidins inhibits the reaction [[the compound results in increased abundance of Cadmium] which results in decreased activity of G6PD protein] (PMID 26089033)
- hesperetin inhibits the reaction [the compound results in decreased activity of G6PD protein] (PMID 21134734)
- naringenin inhibits the reaction [the compound results in decreased expression of G6PD protein] (PMID 19063931)
- Plant Extracts inhibits the reaction [the compound results in decreased activity of G6PD protein] (PMID 23961183)
- S-ethyl glutathione inhibits the reaction [the compound results in increased expression of G6PD mRNA] (PMID 12717738)
- zinc chloride inhibits the reaction [the compound results in decreased activity of G6PD protein] (PMID 18972399)
- [the compound results in increased abundance of Cadmium] which results in increased expression of GABBR2 mRNA (PMID 39012411)
- [the compound results in increased abundance of Cadmium] which results in increased expression of GALC mRNA (PMID 39012411)
- [the compound results in increased abundance of Cadmium] which results in decreased expression of GALNT13 mRNA (PMID 39012411)
- [the compound results in increased abundance of Cadmium] which results in decreased expression of GALNT3 mRNA (PMID 39012411)
- [the compound results in increased abundance of Cadmium] which results in decreased expression of GATA3 mRNA (PMID 39012411)
- [the compound results in increased abundance of Cadmium] which results in decreased expression of GATM mRNA (PMID 39012411)
- [the compound results in increased abundance of Cadmium] which results in increased expression of GATSL2 mRNA (PMID 39012411)
- [the compound results in increased abundance of Cadmium] which results in increased expression of GC mRNA (PMID 37244046)
- [the compound results in increased abundance of Cadmium] which results in increased expression of GC protein (PMID 37244046)
- Calcium Carbonate promotes the reaction [Cholecalciferol inhibits the reaction [[the compound results in increased abundance of Cadmium] which results in increased expression of GC mRNA]] (PMID 37244046)
- Calcium Carbonate promotes the reaction [Cholecalciferol inhibits the reaction [[the compound results in increased abundance of Cadmium] which results in increased expression of GC protein]] (PMID 37244046)
- Cholecalciferol inhibits the reaction [[the compound results in increased abundance of Cadmium] which results in increased expression of GC mRNA] (PMID 37244046)
- Cholecalciferol inhibits the reaction [[the compound results in increased abundance of Cadmium] which results in increased expression of GC protein] (PMID 37244046)
- [the compound results in increased abundance of Cadmium] which results in increased expression of GCGR mRNA (PMID 39012411)
- 3,3',4,5'-tetrahydroxystilbene inhibits the reaction [the compound results in decreased expression of GCLC mRNA] (PMID 31496657)
- 3,3',4,5'-tetrahydroxystilbene inhibits the reaction [the compound results in decreased expression of GCLC protein] (PMID 31496657)
- agomelatine inhibits the reaction [[the compound results in increased abundance of Cadmium] which results in decreased expression of GCLC mRNA] (PMID 37819390)

Compound: Cadmium Chloride (MeSH D019256)
